Ethinyl Estradiol
Salmo salar, Comparative Toxicogenomics Database, MeSH D004997

Ethinyl Estradiol results in increased expression of mRNA:
- CYP11A1, CYP11B, STAR (PMID 17365614)
- CYP19A1A, CYP19A1B, ESR1 (PMID 16484284)

Ethinyl Estradiol results in decreased expression of mRNA:
- AHR2B, ESR1, ESR2 (PMID 17875331)
- AHR, CYP1A1 (PMID 17207528)

Ethinyl Estradiol affects the expression of mRNA:
- AHR2A (PMID 17875331)
- ARNT (PMID 17207528)
- CYP11B (PMID 17365614)

Ethinyl Estradiol binds to protein:
- ESR1 (PMID 11944962)
- SHBG (PMID 12408638)

Ethinyl Estradiol results in increased expression of protein:
- SHBG (PMID 12408638)
- STAR (PMID 17365614)

Ethinyl Estradiol results in increased activity of protein:
- CYP19A1 (PMID 16484284)

Ethinyl Estradiol affects the expression of protein:
- CYP3A (PMID 17207528)

Interactions in context:
- [Ethinyl Estradiol co-treated with tributyltin] affects the activity of CYP19A1 protein (PMID 16484284)
- tributyltin inhibits the reaction [Ethinyl Estradiol results in increased expression of CYP19A1B mRNA] (PMID 16484284)
- tributyltin inhibits the reaction [Ethinyl Estradiol results in increased expression of ESR1 mRNA] (PMID 16484284)
